Reaction: H2 (MNXM1108018) + CO2 (MNXM13) + H(+) (MNXM1) = carbon monoxide(1+) (MNXM726638) + H2O (WATER)
Mass and charge balanced.

The same reaction in each source database:
- ModelSEED: H2O + CO = CO2 + H+ + H2

Names: carbon monoxide dehydrogenase complex; RXN-12907.c
EC numbers: 1.2.99.-
Source identifiers: ModelSEED rxn23238
MetaNetX MNXR176524
